# Ritonavir
KEGG compound C07240

Properties
  Formula: C37H48N6O5S2
  Exact mass: 720.3128
  Mol weight: 720.95

Pathways
  Bile secretion (map04976)

Comment
  Same as: D00427

Cross-references
  CAS: 155213-67-5
  PubChem: 9449
  PDB-CCD: RIT[PDBj]
  NIKKAJI: J659.314C
